Congenital diaphragmatic hernia
KEGG disease H01241
Category: Congenital malformation

Congenital diaphragmatic hernia (CDH) is defined as a protrusion of abdominal viscera into the thorax through an abnormal opening or defect that is present at birth. CDH is often associated with potentially lethal lung hypoplasia and pulmonary hypertension. Despite advances in therapy, mortality remains high. Although the etiology of most cases of CDH remains unknown, there is increasing evidence that specific pathways and genes play a role in the development of CDH. It has been reported that a patient who has nonsense mutation in FOG2/ ZFPM2, died at birth with a diaphragmatic defect and severe pulmonary hypoplasia.

[Genes]
- (DIH3) ZFPM2 (zinc finger protein, FOG family member 2)
- (DIH4) ALDH1A2 (aldehyde dehydrogenase 1 family member A2)
- (DIH5) PLS3 (plastin 3)

[Classification]
- Human diseases in ICD-11 classification > 20 Developmental anomalies > Structural developmental anomalies primarily affecting one body system > Structural developmental anomalies of the diaphragm, abdominal wall or umbilical cord > LB00  Structural developmental anomalies of diaphragm

[Cross-references]
- ICD-11: LB00.0
- MeSH: C538080
- OMIM: 610187 620025 306950

[References]
- Holder AM et al. Genetic factors in congenital diaphragmatic hernia. Am J Hum Genet 80:825-45 (2007) doi:10.1086/513442
- Ackerman KG et al. Fog2 is required for normal diaphragm and lung development in mice and humans. PLoS Genet 1:58-65 (2005) PMID:16103912 [DIH3]
- Beecroft SJ et al. Biallelic hypomorphic variants in ALDH1A2 cause a novel lethal human multiple congenital anomaly syndrome encompassing diaphragmatic, pulmonary, and  cardiovascular defects. Hum Mutat 42:506-519 (2021) PMID:33565183 [DIH4]
- Petit F et al. PLS3 missense variants affecting the actin-binding domains cause X-linked congenital diaphragmatic hernia and body-wall defects. Am J Hum Genet 110:1787-1803 (2023) PMID:37751738 [DIH5]
